MNXR192094: isocitrate O-dihydroxycinnamoyltransferase

Reaction: (E)-caffeoyl-CoA + D-threo-isocitrate = CoA + 2-[(E)-caffeoyl]-D-threo-isocitrate(3-)
Mass and charge balanced.
EC numbers: 2.3.1.126 (isocitrate O-dihydroxycinnamoyltransferase)

The same reaction in each source database:
- Rhea 20756: D-threo-isocitrate + (E)-caffeoyl-CoA = 2-[(E)-caffeoyl]-D-threo-isocitrate(3-) + CoA
